Organism: Rattus norvegicus (Rat)

Sub-pathway: melatonin from serotonin
Step 1 of 2: Serotonin N-acetyltransferase, gene Aanat, UniProt Q64666, EC 2.3.1.87
  a 2-arylethylamine + acetyl-CoA = an N-acetyl-2-arylethylamine + CoA + H(+) [RHEA:20497]
  serotonin + acetyl-CoA = N-acetylserotonin + CoA + H(+) [RHEA:25217]
  tryptamine + acetyl-CoA = N-acetyltryptamine + CoA + H(+) [RHEA:66196]
  2-phenylethylamine + acetyl-CoA = N-(2-phenylethyl)acetamide + CoA + H(+) [RHEA:66148]
  tyramine + acetyl-CoA = N-acetyltyramine + CoA + H(+) [RHEA:66136]
  Location: Cytoplasm
  Function: Catalyzes the N-acetylation of serotonin to N-acetylserotonin, the penultimate step in melatonin biosynthesis. It is the key regulatory enzyme controlling the circadian rhythm of melatonin production in the pineal gland. In addition to serotonin, AANAT acetylates several other arylalkylamines, including tryptamine, 2-phenylethylamine, and tyramine.
Step 1 of 2: Acetylserotonin O-methyltransferase, gene Asmt, UniProt B3GSH5, EC 2.1.1.4
  N-acetylserotonin + S-adenosyl-L-methionine => melatonin + S-adenosyl-L-homocysteine + H(+) [RHEA:15573] PMID:8930356
  Function: Catalyzes the transfer of a methyl group onto N-acetylserotonin, producing melatonin (N-acetyl-5-methoxytryptamine).
  Evidence for the pathway: curator inference (PMID:8930356)

Pathway: melatonin biosynthesis (aromatic compound metabolism) in Rattus norvegicus (Rat).
